MNXR134917: 8-methyl-trans-non-2-enoyl-ACP:NADP+ oxidoreductase (A-specific)

Reaction: NADP(+) (MNXM5) + 8-methyl-nonanoyl-ACP (MNXM8219) = NADPH (MNXM738702) + 8-methyl-trans-non-2-enoyl-ACP (MNXM8221)
Not balanced or not checked.
EC numbers: 1.3.1.0

The same reaction in each source database:
- ModelSEED rxn05420 (8-methyl-trans-non-2-enoyl-ACP:NADP+ oxidoreductase (A-specific)): NADPH + H+ + 8-methyl-trans-non-2-enoyl-ACP = NADP + 8-methyl-nonanoyl-ACP
